Insulin Resistance and Heart Failure: Molecular Mechanisms
Insulin Resistance and Heart Failure: Molecular Mechanisms. Annayya R. Aroor, et al. Heart Fail Clin. ;8(4):609-617. PMC3457065, F1

The major signaling pathway causing insulin resistance is the convergence of multiple stimuli leading to the activation of S6 kinase. Overnutrition results in increased levels of circulating fatty acids, amino acids and excess glucose that cause activation of mTOR/S6 kinase. Activation of RAAS results in oxidative stress due to activation of NADPH oxidase by Ang II and aldosterone. Oxidative stress induced activation of kinases including JNK and S6 kinase, results in serine phosphorylation of IRS-1 and inhibition of insulin metabolic signaling. Cytokine-induced insulin resistance also involves activation of S6 kinase. Oxidative stress and insulin resistance is also accompanied by impaired AMPK signaling which is a negative regulator of mTOR/S6 kinase. Persistent hyperactivation of mTOR/S6 kinase also leads to ER stress, oxidative stress and activation of JNK. Excess accumulation and enhanced oxidation of fatty acids concomitant with increased accumulation of lipid intermediates result in lipotoxicity and metabolic inflexibility. These four overnutrition-induced cellular events are further amplified by their feed-forward interactions.
